CTBP1-DT (chromosome 4 open reading frame 42)
Signalling relations curated in SPIKE. Organism: Homo sapiens.

- Interacts with: PLSCR1 (Y2H) [PMID 16189514]